Reaction: phenylacetyl-CoA + 2 a quinone + H2O = 2 phenylglyoxylyl-CoA
Not balanced or not checked.
Compounds:
- phenylacetyl-CoA (MNXM1104563; chebi:57390), C29H38N7O17P3S, charge -4, SMILES CC(C)(COP(=O)([O-])OP(=O)([O-])OC[C@H]1O[C@@H](N2C=NC3=C2N=CN=C3N)[C@H](O)[C@@H]1OP(=O)([O-])[O-])[C@@H](O)C(=O)NCCC(=O)NCCSC(=O)CC1=CC=CC=C1
- a quinone (MNXM2499; metacycM:Quinones), C6O2*4, charge 0, SMILES [*]C1=C([*])C(=O)C([*])=C([*])C1=O
- H2O (WATER; mnx:WATER), H2O, charge 0, SMILES [H]O[H]
- phenylglyoxylyl-CoA (MNXM2272; chebi:58811), C29H36N7O18P3S, charge -4, SMILES CC(C)(COP(=O)([O-])OP(=O)([O-])OC[C@H]1O[C@@H](N2C=NC3=C2N=CN=C3N)[C@H](O)[C@@H]1OP(=O)([O-])[O-])[C@@H](O)C(=O)NCCC(=O)NCCSC(=O)C(=O)C1=CC=CC=C1

The same reaction in each source database:
- ModelSEED: H2O + Phenylacetyl-CoA + 2 Quinones = 2 Phenylglyoxylyl-CoA

Names: phenylacetyl-CoA dehydrogenase
EC numbers: 1.17.5.1 (phenylacetyl-CoA dehydrogenase)
Source identifiers: ModelSEED rxn47476
MetaNetX MNXR187462
